# FAM227B
Organism: Homo sapiens
Identifier: Q96M60
Protein name: Protein FAM227B

Regulation collected from pathway and interaction resources:
AR (Androgen receptor) regulates transcription of FAM227B [HTRIdb; PMID 20610535]
E2F4 (Transcription factor E2F4) regulates transcription of FAM227B [HTRIdb; PMID 17531812]